One subsystem of OptFlux repository model iAK692, a genome-scale metabolic model of an organism that the file does not name: 2 reactions.

- APF [extra_organism] <=> APF [cytosol]. Lighttex, no gene assigned.
Boundary reactions, extra_organism2, leaves the system: APF.

Subsystem: Light transport